TIPIN: innate immunity interactions
Curated in InnateDB. Organism: Homo sapiens.

APP interacts with TIPIN (physical association). protein array, PMID 21832049